MNXR161461: Phospholipid: diacylglycerol acyltransferase (16:1(9Z)/14:0/16:0)

Reaction: 1,2-Diacyl-sn-glycerol(16:1(9Z)/14:0) (MNXM1091519) + Phosphatidylethanolamine(16:1(9Z)/16:0) (MNXM1093856) = Triacylglycerol (16:1(9Z)/14:0/16:0) (MNXM1094186) + a 1-acyl-sn-glycero-3-phosphoethanolamine (n-C16:1) (MNXM6601)
Not balanced or not checked.
Compounds:
- 1,2-Diacyl-sn-glycerol(16:1(9Z)/14:0) (MNXM1091519; biggM:12dgr1619Z140)
- Phosphatidylethanolamine(16:1(9Z)/16:0) (MNXM1093856; biggM:pe1619Z160)
- Triacylglycerol (16:1(9Z)/14:0/16:0) (MNXM1094186; biggM:tag1619Z140160)
- a 1-acyl-sn-glycero-3-phosphoethanolamine (n-C16:1) (MNXM6601; metacycM:CPD0-2151), C21H42NO7P, charge 0, SMILES CCCCCCCCC=CCCCCCC(=O)OC[C@@H](O)COP(=O)([O-])OCC[NH3+]

The same reaction in each source database:
- BiGG PLDAGAT_HDE_MYRS_PALM_PE_11_c (Phospholipid: diacylglycerol acyltransferase (16:1(9Z)/14:0/16:0)): 1-Acyl-sn-glycero-3-phosphoethanolamine (n-C16:1) + Triacylglycerol (16:1(9Z)/14:0/16:0) = 1,2-Diacyl-sn-glycerol(16:1(9Z)/14:0) + Phosphatidylethanolamine(16:1(9Z)/16:0)
